AURKC: pathway-derived functional interactions
Reactome functional interaction network. Organism: Homo sapiens.

AURKC acts on [activation] H3-3A.
AURKC is functionally linked, without direction, to [same complex, shared input] AURKB, INCENP.